Inhibition of EphA2 phosphorylation leads to liver damage via the ERK/ MDM2/p53 axis
Adverse outcome pathway 582, AOP-Wiki. Short name: Inhibition of EphA2 phosphorylation leads to liver damage

Abstract:
Drug-induced liver injury (DILI) refers to unintended hepatic damage resulting from pharmacological interventions. DILI manifests primarily through hepatocellular injury and cholestasis, wherein hepatocellular injury is predominantly mediated by regulated modes of cell death. Potential mechanisms include oxidative stress, mitochondrial dysfunction, endoplasmic reticulum (ER) stress, and DNA damage. However, universal molecular targets underlying hepatocyte toxicity remain elusive.
Among hepatotoxic agents, small molecule kinase inhibitors (SMKIs) constitute a distinct class. Unlike conventional cytotoxic chemotherapy, SMKIs demonstrate targeted anti-neoplastic efficacy with reduced systemic adverse effects. Nevertheless, SMKIs are associated with unique toxicities, notably hepatotoxicity. For instance, regorafenib, a second-line therapy for hepatocellular carcinoma, received FDA black box warnings for severe hepatotoxicity upon market release.
Based on prior evidence, a specific adverse outcome pathway (AOP) has been identified, potentially mediated by Eph receptor A2 (EphA2), a regorafenib off-target. This AOP may elucidate molecular mechanisms driving hepatotoxicity. In this AOP, the Molecular Initiating Event (MIE) is "Inhibition of EphA2 phosphorylation (Ser 897)," triggering four Key Events (KEs): "Decrease p-ERK," " Decrease p-MDM2," "Decrease the degradation of p53" and "Hepatocyte apoptosis," Ultimately, this pathway culminates in the Adverse Outcome (AO) of Liver injury.

No key events are listed yet.

Known modulating factors:
Modulating Factor (MF) | Influence or Outcome | KER(s) involved
| |

References:
- Yan H, Wu W, Hu Y, Li J, Xu J, Chen X, Xu Z, Yang X, Yang B, He Q, Luo P. Regorafenib inhibits EphA2 phosphorylation and leads to liver damage via the ERK/MDM2/p53 axis. Nat Commun. 2023 May 13;14(1):2756.
- PMC10182995.Andrade, R.J., Chalasani, N., Björnsson, E.S. et al. Drug-induced liver injury. Nat Rev Dis Primers 5, 58 (2019).
- Hafner A, Bulyk ML, Jambhekar A, Lahav G. The multiple mechanisms that regulate p53 activity and cell fate. Nat Rev Mol Cell Biol. 2019 Apr;20(4):199-210.
- Haupt Y, Maya R, Kazaz A, Oren M. Mdm2 promotes the rapid degradation of p53. Nature. 1997 May 15;387(6630):296-9.
- Zhou BP, Liao Y, Xia W, Zou Y, Spohn B, Hung MC. HER-2/neu induces p53 ubiquitination via Akt-mediated MDM2 phosphorylation. Nat Cell Biol. 2001 Nov;3(11):973-82.
- Cui XD, Lee MJ, Kim JH, Hao PP, Liu L, Yu GR, Kim DG. Activation of mammalian target of rapamycin complex 1 (mTORC1) and Raf/Pyk2 by growth factor-mediated Eph receptor 2 (EphA2) is required for cholangiocarcinoma growth and metastasis. Hepatology. 2013 Jun;57(6):2248-60.
- Malmlöf M, Roudier E, Högberg J, Stenius U. MEK-ERK-mediated phosphorylation of Mdm2 at Ser-166 in hepatocytes. Mdm2 is activated in response to inhibited Akt signaling. J Biol Chem. 2007 Jan 26;282(4):2288-96. doi: 10.1074/jbc.M604953200. Epub 2006 Nov 15. Erratum in: J Biol Chem. 2016 Dec 16;291(51):26588.